Class: enzyme

Ligands:
chaetocin (inhibitor, inhibition, selective; pIC50 6.1-7.0; human; PMID 16408017, 23416387)

Target: SUV39H1 histone lysine methyltransferase
Family: Histone methyltransferases (HMTs)
Genes: human SUV39H1; mouse Suv39h1; rat Suv39h1